PR:000049999
Homo sapiens, iPTMnet

Substrates (phosphorylation sites) (1):
- SLA (Src like adaptor): Y120 (RLIMS-P); Y258 (RLIMS-P); Y273 (RLIMS-P); PMID 24284075
